Reaction: Aflatoxin G2 (MNXM729851) = 8-O-methyldihydrosterigmatocystin (MNXM740842)
Not balanced or not checked.

The same reaction in each source database:
- KEGG: Dihydro-O-methylsterigmatocystin <=> Aflatoxin G2
- MetaCyc: 8-O-methyldihydrosterigmatocystin => aflatoxin G2
- ModelSEED: dihydro-O-methylsterigmatocystin = Aflatoxin G2
- ModelSEED: Dihydromethylsterigmatocystin = Aflatoxin G2

Names: RXN-9503.c

Source identifiers: KEGG R10482, MetaCyc RXN-9503, ModelSEED rxn25635, ModelSEED rxn40271
MetaNetX MNXR113820
